piezo2b (ZFIN:ZDB-GENE-130530-810)
Organism: Danio rerio
Type: Gene Ontology causal activity model

Annotated activities:
- piezo2b acts causally upstream of or within thigmotropism [mutant phenotype: PMID 24155313]